Reactions and enzymes of one metabolic pathway
- germacrene-A synthase (EC 4.2.3.23); aristolochene synthase (EC 4.2.3.9): (2E,6E)-farnesyl diphosphate = (+)-(R)-gemacrene A + diphosphate
   note: natural substrates
   ids: KEGG R07649; MetaCyc RXN-11527; SABIO-RK 15408; BRENDA BR50766,BS378383
- costunolide synthase (EC 1.14.14.150);  (EC SPONTANEOUS): 6alpha-hydroxygermacra-1(10),4,11(13)-trien-12-oate = (+)-costunolide + H2O
   note: natural substrates
   ids: MetaCyc RXN-15459; BRENDA BR52442
-  (EC SPONTANEOUS); 8-epi-inunolide synthase (EC 1.14.14.170): 8alpha-hydroxygermacra-1(10),4,11(13)-trien-12-oate = 8-epi-inunolide + H2O
   note: natural substrates
   ids: MetaCyc RXN-20050; BRENDA BR52569
- no enzyme assigned: germacra-1(10),4,11(13)-trien-12-oate + reduced [NADPH-hemoprotein reductase] + dioxygen = 6alpha-hydroxy-germacra-1(10),4,11(13)-trien-12-oate + oxidized [NADPH-hemoprotein reductase] + H2O
   note: natural substrates, generic, protein
   ids: MetaCyc RXN-15458
- germacrene A acid 8beta-hydroxylase (EC 1.14.14.168): germacra-1(10),4,11(13)-trien-12-oate + reduced [NADPH-hemoprotein reductase] + dioxygen = 8beta-hydroxy-germacra-1(10),4,11(13)-trien-12-oate + oxidized [NADPH-hemoprotein reductase] + H2O
   note: natural substrates, generic, protein
   ids: MetaCyc RXN-15460
- no enzyme assigned: germacra-1(10),4,11(13)-trien-12-oate + reduced [NADPH-hemoprotein reductase] + dioxygen = 8alpha-hydroxy-germacra-1(10),4,11(13)-trien-12-oate + oxidized [NADPH-hemoprotein reductase] + H2O
   note: natural substrates, generic, protein
   ids: MetaCyc RXN-20049
- no enzyme assigned: (+)-germacrene A + dioxygen + reduced [NADPH-hemoprotein reductase] = germacra-1(10),4,11(13)-trien-12-ol + H2O + oxidized [NADPH-hemoprotein reductase]
   note: natural substrates, generic, protein
   ids: MetaCyc RXN-8962
- no enzyme assigned: germacra-1(10),4,11(13)-trien-12-ol + reduced [NADPH-hemoprotein reductase] + dioxygen = germacra-1(10),4,11(13)-trien-12-al + oxidized [NADPH-hemoprotein reductase] + H2O
   note: natural substrates, generic, protein
   ids: MetaCyc RXN-8969
- no enzyme assigned: germacra-1(10),4,11(13)-trien-12-al + dioxygen + reduced [NADPH-hemoprotein reductase] = germacra-1(10),4,11(13)-trien-12-oate + oxidized [NADPH-hemoprotein reductase] + H2O + H+
   note: natural substrates, generic, protein
   ids: MetaCyc RXN-8970
- no enzyme assigned: 8beta-hydroxy-germacra-1(10),4,11(13)-trien-12-oate + H+ = inunolide + H2O
   note: natural substrates
   ids: MetaCyc RXN-20055
Gene names in square brackets are Swiss-Prot proteins with that EC number.

Pathway: costunolide biosynthesis (MetaCyc pathway; reactions matched in BKMS-react)